Pathway: tRNA-queuosine biosynthesis
Organism: Coxiella burnetii (strain RSA 331 / Henzerling II)

Class: tRNA modification

Member: S-adenosylmethionine:tRNA ribosyltransferase-isomerase, gene queA (COXBURSA331_A1350), UniProt A9NDS1, EC 2.4.99.17
  7-aminomethyl-7-carbaguanosine(34) in tRNA + S-adenosyl-L-methionine = epoxyqueuosine(34) in tRNA + adenine + L-methionine + 2 H(+) [RHEA:32155]
  Location: Cytoplasm
  Evidence for the pathway: by sequence model
Member: NADPH-dependent 7-cyano-7-deazaguanine reductase, gene queF (COXBURSA331_A0243), UniProt A9NAF9, EC 1.7.1.13
  7-aminomethyl-7-carbaguanine + 2 NADP(+) = 7-cyano-7-carbaguanine + 2 NADPH + 3 H(+) [RHEA:13409]
  Location: Cytoplasm
  Function: Catalyzes the NADPH-dependent reduction of 7-cyano-7-deazaguanine (preQ0) to 7-aminomethyl-7-deazaguanine (preQ1).
  Evidence for the pathway: by sequence model
